A lipid-related gene of Saccharomyces cerevisiae S288c (LIPID MAPS Proteome Database).

Similarity: Belongs to the major facilitator superfamily. Sugar transporter (TC 2.A.1.1) family
Similarity: Belongs to the major facilitator superfamily. Sugar transporter (TC 2.A.1.1) family. {ECO:0000305}.
Subcellular Location: Membrane; Multi-pass membrane protein.
GO function: glycerol-3-phosphate transmembrane transporter activity (IMP); glycerophosphodiester transmembrane transporter activity (IDA)
GO process: glycerol-3-phosphate transport (IMP); glycerophosphodiester transport (IDA); transmembrane transport (IMP)
GO component: integral component of membrane (IEA); plasma membrane (IDA)
Domains: General substrate transporter; MFS_dom_general_subst_transpt; Major facilitator superfamily domain; Sugar transporter, conserved site

The entry described above is GIT1, Git1p (Saccharomyces cerevisiae S288c).